One subsystem of iEC042_1314, a genome-scale metabolic model of Escherichia coli 042: 119 reactions and 80 genes.

reaction | equation | compartment | EC | gene rule | PMID
Silver transport out via proton antiport | Silver [cytosol] + H+ [extracellular space] -> Silver [extracellular space] + H+ [cytosol] | several | - | cusC and cusF and cusB and cusA | -
Calcium (Ca+2) transport out via proton antiport (periplasm) | Calcium [cytosol] + H+ [periplasm] -> Calcium [periplasm] + H+ [cytosol] | several | - | chaA | -
Calcium / sodium antiporter (1:1) | Calcium [cytosol] + Sodium [periplasm] <-> Calcium [periplasm] + Sodium [cytosol] | several | - | EC042_3486 | -
Coprogen(Fe(III)) reductase | 2 Coprogen + Flavin adenine dinucleotide reduced -> 2 Coprogen unloaded (no Fe(III)) + Flavin adenine dinucleotide oxidized + 2 Fe2+ + 2 H+ | cytosol | - | - | -
Coprogen unloaded secretion | Coprogen unloaded (no Fe(III)) [cytosol] + H+ [periplasm] -> Coprogen unloaded (no Fe(III)) [periplasm] + H+ [cytosol] | several | - | - | -
Coprogen unloaded secretion (extracellular) | Coprogen unloaded (no Fe(III)) [periplasm] + H+ [periplasm] -> Coprogen unloaded (no Fe(III)) [extracellular space] + H+ [cytosol] | several | - | - | -
Coprogen Fe-loading reaction (spontaneaous) | Coprogen unloaded (no Fe(III)) + Iron (Fe3+) -> Coprogen | extracellular space | - | none (spontaneous) | -
Iron (Fe+2) transport out via proton antiport (periplasm) | Fe2+ [cytosol] + H+ [periplasm] -> Fe2+ [periplasm] + H+ [cytosol] | several | - | fieF | -
Iron (II) transport via ABC system (periplasm) | ATP [cytosol] + Fe2+ [periplasm] + H2O [cytosol] -> ADP [cytosol] + Fe2+ [cytosol] + H+ [cytosol] + Phosphate [cytosol] | several | - | feoB | -
Iron (II) transport in via proton symport (periplasm) | Fe2+ [periplasm] + H+ [periplasm] -> Fe2+ [cytosol] + H+ [cytosol] | several | - | mntH | -
Iron (+2) transport in via permease (no H+) | Fe2+ [periplasm] -> Fe2+ [cytosol] | several | - | zupT | -
Ferroxidase | 4 Fe2+ + 4 H+ + O2 -> 4 Iron (Fe3+) + 2 H2O | periplasm | 1.16.3.1 | cueO | -
Iron (III) transport via ABC system (periplasm to cytoplasm) | ATP [cytosol] + Iron (Fe3+) [periplasm] + H2O [cytosol] -> ADP [cytosol] + Iron (Fe3+) [cytosol] + H+ [cytosol] + Phosphate [cytosol] | several | 3.6.3.30 | - | -
Coprogen(Fe(III)) reductase | 2 Coprogen + Reduced FMN -> 2 Coprogen unloaded (no Fe(III)) + 2 Fe2+ + FMN + 2 H+ | cytosol | - | - | -
Coprogen(Fe(III)) reductase | 2 Coprogen + Reduced riboflavin -> 2 Coprogen unloaded (no Fe(III)) + 2 Fe2+ + 2 H+ + Riboflavin | cytosol | - | - | -
Aerobactin reductase | 2 Aerobactin + Flavin adenine dinucleotide reduced -> 2 Aerobactin minus Fe3 + Flavin adenine dinucleotide oxidized + 2 Fe2+ + 2 H+ | cytosol | - | - | -
Aerobactin secretion (to periplasm) | Aerobactin minus Fe3 [cytosol] + H+ [periplasm] -> Aerobactin minus Fe3 [periplasm] + H+ [cytosol] | several | - | - | -
Chloride transport out via proton antiport (2:1) (periplasm) | 2 Chloride [periplasm] + H+ [cytosol] -> 2 Chloride [cytosol] + H+ [periplasm] | several | - | clcA or clcB | -
Aerobactin reductase | 2 Aerobactin + Reduced FMN -> 2 Aerobactin minus Fe3 + 2 Fe2+ + FMN + 2 H+ | cytosol | - | - | -
Aerobactin reductase | 2 Aerobactin + Reduced riboflavin -> 2 Aerobactin minus Fe3 + 2 Fe2+ + 2 H+ + Riboflavin | cytosol | - | - | -
Cyanide sulfurtransferase (periplasmic) | Hydrogen cyanide + Thiosulfate -> H+ + Sulfite + Thiocyanate | periplasm | 2.8.1.1 | pspE | -
Aerobactin Fe-loading reaction (spontaneous) | Aerobactin minus Fe3 + Iron (Fe3+) -> Aerobactin | extracellular space | - | none (spontaneous) | -
Copper (Cu +1) ABC transporter (periplasm) | ATP [cytosol] + Cu+ [cytosol] + H2O [cytosol] -> ADP [cytosol] + Cu+ [periplasm] + H+ [cytosol] + Phosphate [cytosol] | several | 3.6.3.54 | copA | -
Cuprous Oxidase (Cu+1) | 4 Cu+ + 4 H+ + O2 -> 4 Copper + 2 H2O | periplasm | 1.16.3 | cueO | -
Copper transport in via permease (no H+) | Copper [periplasm] -> Copper [cytosol] | several | - | zupT | -
Copper (Cu+2) ABC transporter (periplasm) | ATP [cytosol] + Copper [cytosol] + H2O [cytosol] -> ADP [cytosol] + Copper [periplasm] + H+ [cytosol] + Phosphate [cytosol] | several | 3.6.3.4 | zntA | -
FMNH2-dependent monooxygenase | Reduced FMN + Isethionic acid + O2 -> FMN + Glycolaldehyde + H2O + H+ + Sulfite | cytosol | 1.14.14.5 | ssuD1 | -
FMNH2-dependent monooxygenase (methanesulfonate) | Reduced FMN + Methanesulfonate + O2 -> Formaldehyde + FMN + H2O + H+ + Sulfite | cytosol | 1.14.14.34, 1.14.14.5 | ssuD1 | -
FMNH2-dependent monooxygenase (ethanesulfonate) | Ethanesulfonate + Reduced FMN + O2 -> Acetaldehyde + FMN + H2O + H+ + Sulfite | cytosol | - | ssuD1 | -
FMNH2-dependent monooxygenase (butanesulfonate) | Butanesulfonate + Reduced FMN + O2 -> Butanal + FMN + H2O + H+ + Sulfite | cytosol | 1.14.14.5 | ssuD1 | -
FMNH2-dependent monooxygenase (sulfoacetate) | Reduced FMN + O2 + Sulfoacetate -> FMN + Glyoxylate + H2O + H+ + Sulfite | cytosol | - | ssuD1 | -
Iron transport from ferric-dicitrate via ABC system (periplasm) | ATP [cytosol] + Fe(III)dicitrate [periplasm] + H2O [cytosol] -> ADP [cytosol] + 2 Citrate [cytosol] + Iron (Fe3+) [cytosol] + H+ [cytosol] + Phosphate [cytosol] | several | - | fecB and fecC and fecD and fecE | -
Ferric 2,3-dihydroxybenzoylserine transport via ABC system (periplasm) | ATP [cytosol] + Ferric 2,3-dihydroxybenzoylserine [periplasm] + H2O [cytosol] -> ADP [cytosol] + Ferric 2,3-dihydroxybenzoylserine [cytosol] + H+ [cytosol] + Phosphate [cytosol] | several | - | fepB and fepC and fepD and fepG | -
Release of Fe(III) from ferric 2,3-dihydroxybenzoylserine | Ferric 2,3-dihydroxybenzoylserine -> 2,3-dihydroxybenzoylserine + Iron (Fe3+) | cytosol | - | - | -
Fe-enterobactin transport via ABC system (periplasm) | ATP [cytosol] + Fe-enterobactin [periplasm] + H2O [cytosol] -> ADP [cytosol] + Fe-enterobactin [cytosol] + H+ [cytosol] + Phosphate [cytosol] | several | 3.6.3.34 | fepB and fepC and fepD and fepG | -
Enterochelin Esterase (Fe containing) | Fe-enterobactin + 3 H2O -> 3 2,3-dihydroxybenzoylserine + Iron (Fe3+) + 3 H+ | cytosol | - | fes | -
Fe-enterobactin reduction (Fe(III)-unloading) | Flavin adenine dinucleotide reduced + 2 Fe-enterobactin -> 2 Enterochelin + Flavin adenine dinucleotide oxidized + 2 Fe2+ + 2 H+ | cytosol | - | - | -
Enterochelin Esterase | Enterochelin + 3 H2O -> 3 2,3-dihydroxybenzoylserine + 3 H+ | cytosol | 3.1.1 | fes | -
Glycosyl transferase | Enterochelin + UDPglucose -> Enterobactin monoglycosylated + H+ + UDP | cytosol | - | mchA | -
Glycosyl transferase | Enterobactin monoglycosylated + UDPglucose -> H+ + Salmochelin-S4 + UDP | cytosol | - | mchA | -
Enterobactin hydrolase | Enterochelin + H2O -> 2-3-dihydroxybenzoylserine trimer | cytosol | - | fes | -
Fe-enterobactin reduction (Fe(III)-unloading) | 2 Fe-enterobactin + Reduced FMN -> 2 Enterochelin + 2 Fe2+ + FMN + 2 H+ | cytosol | - | - | -
Fe-enterobactin reduction (Fe(III)-unloading) | 2 Fe-enterobactin + Reduced riboflavin -> 2 Enterochelin + 2 Fe2+ + 2 H+ + Riboflavin | cytosol | - | - | -
Enterochelin transport (secretion periplasm) | Enterochelin [periplasm] + H+ [periplasm] -> Enterochelin [extracellular space] + H+ [cytosol] | several | - | tolC | -
Enterobactin Fe(III) binding (spontaneous) | Enterochelin + Iron (Fe3+) -> Fe-enterobactin | extracellular space | - | none (spontaneous) | -
Ferrichrome transport via ABC system (periplasm) | ATP [cytosol] + Ferrichrome [periplasm] + H2O [cytosol] -> ADP [cytosol] + Ferrichrome [cytosol] + H+ [cytosol] + Phosphate [cytosol] | several | 3.6.3.34 | fhuB and fhuC and fhuD | -
Ferrichrome reductase | Flavin adenine dinucleotide reduced + 2 Ferrichrome -> Flavin adenine dinucleotide oxidized + 2 Fe2+ + 2 Ferrichrome minus Fe(III) + 2 H+ | cytosol | - | - | -
Ferrichrome (minus Fe) secretion (to periplasm) | Ferrichrome minus Fe(III) [cytosol] + H+ [periplasm] -> Ferrichrome minus Fe(III) [periplasm] + H+ [cytosol] | several | - | - | -
Ferrichrome (minus Fe) secretion (to extracellular) | Ferrichrome minus Fe(III) [periplasm] + H+ [periplasm] -> Ferrichrome minus Fe(III) [extracellular space] + H+ [cytosol] | several | - | - | -
Ferrichrome Fe(III)-loading reaction (spontaneous) | Iron (Fe3+) + Ferrichrome minus Fe(III) -> Ferrichrome | extracellular space | - | none (spontaneous) | -
Ferrichrome reductase | 2 Ferrichrome + Reduced FMN -> 2 Fe2+ + 2 Ferrichrome minus Fe(III) + FMN + 2 H+ | cytosol | - | - | -
Ferrichrome reductase | 2 Ferrichrome + Reduced riboflavin -> 2 Fe2+ + 2 Ferrichrome minus Fe(III) + 2 H+ + Riboflavin | cytosol | - | - | -
Ferroxamine transport via ABC system (periplasm) | ATP [cytosol] + Generic ferrioxamine-Fe-III [periplasm] + H2O [cytosol] -> ADP [cytosol] + Generic ferrioxamine-Fe-III [cytosol] + H+ [cytosol] + Phosphate [cytosol] | several | - | fhuB and fhuC and fhuD | -
Ferroxamine reductase | Flavin adenine dinucleotide reduced + 2 Generic ferrioxamine-Fe-III -> Flavin adenine dinucleotide oxidized + 2 Fe2+ + 2 Ferroxamine minus Fe(3) + 2 H+ | cytosol | - | fhuF | -
Ferroxamine (minus Fe3) secretion (to periplasm) | Ferroxamine minus Fe(3) [cytosol] + H+ [periplasm] -> Ferroxamine minus Fe(3) [periplasm] + H+ [cytosol] | several | - | - | -
Ferroxamine (minus Fe3) secretion (to extracellular) | Ferroxamine minus Fe(3) [periplasm] + H+ [periplasm] -> Ferroxamine minus Fe(3) [extracellular space] + H+ [cytosol] | several | - | - | -
Ferroxamine Fe3-loading reaction (spontaneous) | Iron (Fe3+) + Ferroxamine minus Fe(3) -> Generic ferrioxamine-Fe-III | extracellular space | - | none (spontaneous) | -
Ferroxamine reductase | 2 Generic ferrioxamine-Fe-III + Reduced FMN -> 2 Fe2+ + 2 Ferroxamine minus Fe(3) + FMN + 2 H+ | cytosol | - | fhuF | -
Ferroxamine reductase | 2 Generic ferrioxamine-Fe-III + Reduced riboflavin -> 2 Fe2+ + 2 Ferroxamine minus Fe(3) + 2 H+ + Riboflavin | cytosol | - | fhuF | -
Ferric-dicitrate transport via ABC system (periplasm) | ATP [cytosol] + Fe(III)hydroxamate [periplasm] + H2O [cytosol] -> ADP [cytosol] + Fe(III)hydroxamate [cytosol] + H+ [cytosol] + Phosphate [cytosol] | several | - | fhuB and fhuC and fhuD | -
Fe(III)hydroxamate reductase | Flavin adenine dinucleotide reduced + 2 Fe(III)hydroxamate -> Flavin adenine dinucleotide oxidized + 2 Fe2+ + 2 Fe(III)hydoxamate, unloaded + 2 H+ | cytosol | - | - | -
Fe(III)hydroxamate unloaded secretion | Fe(III)hydoxamate, unloaded [cytosol] + H+ [periplasm] -> Fe(III)hydoxamate, unloaded [periplasm] + H+ [cytosol] | several | - | - | -
Fe(III)hydroxamate unloaded secretion (extracellular) | Fe(III)hydoxamate, unloaded [periplasm] + H+ [periplasm] -> Fe(III)hydoxamate, unloaded [extracellular space] + H+ [cytosol] | several | - | - | -
Fe(III) hydroxamate Fe-loading reaction (spontaneaous) | Iron (Fe3+) + Fe(III)hydoxamate, unloaded -> Fe(III)hydroxamate | extracellular space | - | none (spontaneous) | -
Fe(III)hydroxamate reductase | 2 Fe(III)hydroxamate + Reduced FMN -> 2 Fe2+ + 2 Fe(III)hydoxamate, unloaded + FMN + 2 H+ | cytosol | - | - | -
Fe(III)hydroxamate reductase | 2 Fe(III)hydroxamate + Reduced riboflavin -> 2 Fe2+ + 2 Fe(III)hydoxamate, unloaded + 2 H+ + Riboflavin | cytosol | - | - | -
Hydrogen sulfide oxidation | Hydrogen sulfide + 2 O2 -> 2 H+ + Sulfate | cytosol | - | - | -
Mercury (Hg+2) ABC transporter (periplasm) | ATP [cytosol] + H2O [cytosol] + Mercury charged 2 [cytosol] -> ADP [cytosol] + H+ [cytosol] + Mercury charged 2 [periplasm] + Phosphate [cytosol] | several | - | zntA | -
Mercury (Hg+2) transport out via proton antiport (periplasm) | H+ [periplasm] + Mercury charged 2 [cytosol] -> H+ [cytosol] + Mercury charged 2 [periplasm] | several | - | fieF | -
Molybdate transport via ABC system (periplasm) | ATP [cytosol] + H2O [cytosol] + Molybdate [periplasm] -> ADP [cytosol] + H+ [cytosol] + Molybdate [cytosol] + Phosphate [cytosol] | several | 3.6.3.29 | (modA and modB and modC) or (cysA and cysU and cysW and sbp) or (cysA and cysP and cysU and cysW) | -
Magnesium (Mg+2) transport in/out via proton antiport (periplasm) | 2 H+ [cytosol] + Magnesium [periplasm] <-> 2 H+ [periplasm] + Magnesium [cytosol] | several | - | - | -
Magnesium (+2) transport in via diffusion | Magnesium [periplasm] -> Magnesium [cytosol] | several | - | corA | -
Magnesium (Mg+2) ABC transporter (ubtake, periplasm) | ATP [cytosol] + H2O [cytosol] + Magnesium [periplasm] -> ADP [cytosol] + H+ [cytosol] + Magnesium [cytosol] + Phosphate [cytosol] | several | 3.6.3.2 | mgtA | -
Nitrious oxide transport (diffusion) | Nitrous oxide [periplasm] <-> Nitrous oxide [cytosol] | several | - | none (spontaneous) | -
NO transport (diffusion) | Nitric oxide [periplasm] <-> Nitric oxide [cytosol] | several | - | none (spontaneous) | -
Sodium proton antiporter (H:NA is 1.5) (periplasm) | 3 H+ [periplasm] + 2 Sodium [cytosol] -> 3 H+ [cytosol] + 2 Sodium [periplasm] | several | - | nhaB | -
Sodium proton antiporter (H:NA is 2) (periplasm) | 2 H+ [periplasm] + Sodium [cytosol] -> 2 H+ [cytosol] + Sodium [periplasm] | several | - | nhaA | -
Sodium transport out via proton antiport (cytoplasm to periplasm) | H+ [periplasm] + Sodium [cytosol] -> H+ [cytosol] + Sodium [periplasm] | several | - | mdfA or chaA | -
Ammonia reversible transport (periplasm) | Ammonium [periplasm] <-> Ammonium [cytosol] | several | - | amtB (can also be spontaneous) | -
O2 transport via diffusion (periplasm) | O2 [periplasm] <-> O2 [cytosol] | several | - | none (spontaneous) | -
Phosphate reversible transport via symport (periplasm) | H+ [periplasm] + Phosphate [periplasm] <-> H+ [cytosol] + Phosphate [cytosol] | several | - | pitB | -
Phosphate transport via ABC system (uptake, periplasm) | ATP [cytosol] + H2O [cytosol] + Phosphate [periplasm] -> ADP [cytosol] + H+ [cytosol] + 2 Phosphate [cytosol] | several | 3.6.3.27 | pstA and pstB and pstC and pstS | -
Selenate transport via proton symport (periplasm) | 2 H+ [periplasm] + Selenate [periplasm] -> 2 H+ [cytosol] + Selenate [cytosol] | several | - | cysA and cysP and cysU and cysW | -
Selenite transport via proton symport (periplasm) | H+ [periplasm] + Selenite [periplasm] -> H+ [cytosol] + Selenite [cytosol] | several | - | cysA and cysP and cysU and cysW | -
Selenate glutathione reductase | 4 Reduced glutathione + 2 H+ + Selenite -> Selenodiglutathione + Oxidized glutathione + 3 H2O | cytosol | - | - | -
Selenate glutathione reductase II | Selenodiglutathione + H+ + Nicotinamide adenine dinucleotide phosphate - reduced -> Glutathiolselenolate + Reduced glutathione + Nicotinamide adenine dinucleotide phosphate | cytosol | - | - | -
Selenate glutathione reductase III | Glutathiolselenolate + Nicotinamide adenine dinucleotide phosphate - reduced -> Reduced glutathione + Nicotinamide adenine dinucleotide phosphate + Selenide | cytosol | - | - | -
Arsenate reductase | Arsenate + 2 Reduced glutathione -> Arsenite + Oxidized glutathione + H2O | cytosol | 1.20.4.1 | arsC and grxB | -
SO2 transport via diffusion (periplasm) | Sulfur dioxide [periplasm] <-> Sulfur dioxide [cytosol] | several | - | none (spontaneous) | -
Sulfate transport via ABC system (periplasm) | ATP [cytosol] + H2O [cytosol] + Sulfate [periplasm] -> ADP [cytosol] + H+ [cytosol] + Phosphate [cytosol] + Sulfate [cytosol] | several | 3.6.3.25 | (cysA and cysP and cysU and cysW) or (modA and modB and modC) or (cysA and cysU and cysW and sbp) | -
Sulfate transport in via proton symport (periplasm to cytoplasm) | H+ [periplasm] + Sulfate [periplasm] -> H+ [cytosol] + Sulfate [cytosol] | several | - | EC042_1263 | -
Salmochelin S4 Fe III transport via ABC system periplasm | ATP [cytosol] + H2O [cytosol] + Salmochelin-S4-Fe-III [periplasm] -> ADP [cytosol] + H+ [cytosol] + Phosphate [cytosol] + Salmochelin-S4-Fe-III [cytosol] | several | - | fepB and fepC and fepD and fepG | -
Salmochelin S4 Fe III binding spontaneous | Iron (Fe3+) + Salmochelin-S4 -> Salmochelin-S4-Fe-III | extracellular space | - | none (spontaneous) | -
Salmochelin s2 Fe III sequestration | Iron (Fe3+) + Salmochelin-S2 -> Salmochelin-S2-Fe-III | extracellular space | - | none (spontaneous) | -
Salmochelin s2 Fe III transport via ABC system periplasm | ATP [cytosol] + H2O [cytosol] + Salmochelin-S2-Fe-III [periplasm] -> ADP [cytosol] + H+ [cytosol] + Phosphate [cytosol] + Salmochelin-S2-Fe-III [cytosol] | several | - | fepB and fepC and fepD and fepG | -
Thiosulfate transport via ABC system (periplasm) | ATP [cytosol] + H2O [cytosol] + Thiosulfate [periplasm] -> ADP [cytosol] + H+ [cytosol] + Phosphate [cytosol] + Thiosulfate [cytosol] | several | 3.6.3.25 | (cysA and cysP and cysU and cysW) or (cysA and cysU and cysW and sbp) | -
Tungstate transport via ABC system (periplasm) | ATP [cytosol] + H2O [cytosol] + Tungstate [periplasm] -> ADP [cytosol] + H+ [cytosol] + Phosphate [cytosol] + Tungstate [cytosol] | several | 3.6.3.55 | modA and modB and modC | -
Cadmium (Cd+2) ABC transporter (periplasm) | ATP [cytosol] + Cadmium [cytosol] + H2O [cytosol] -> ADP [cytosol] + Cadmium [periplasm] + H+ [cytosol] + Phosphate [cytosol] | several | 3.6.3.46, 3.6.3.3 | zntA | -
Cadmium (+2) transport in via permease (no H+) | Cadmium [periplasm] -> Cadmium [cytosol] | several | - | zupT | -
Cadmium (Cd+2) transport out via proton antiport (periplasm) | Cadmium [cytosol] + H+ [periplasm] -> Cadmium [periplasm] + H+ [cytosol] | several | - | fieF or zitB | -
Cobalt (Co+2) transport out via proton antiport (periplasm) | Co2+ [cytosol] + H+ [periplasm] -> Co2+ [periplasm] + H+ [cytosol] | several | - | zitB or fieF | -
Cobalt transport in via permease (no H+) | Co2+ [periplasm] -> Co2+ [cytosol] | several | - | zupT or corA | -
Cobalt (Co+2) ABC transporter (periplasm) | ATP [cytosol] + Co2+ [cytosol] + H2O [cytosol] -> ADP [cytosol] + Co2+ [periplasm] + H+ [cytosol] + Phosphate [cytosol] | several | - | zntA | -
Manganese (Mn+2) transport out via proton antiport (periplasm) | H+ [periplasm] + Manganese [cytosol] -> H+ [cytosol] + Manganese [periplasm] | several | - | fieF or zitB | -
Manganese transport in via permease (no H+) | Manganese [periplasm] -> Manganese [cytosol] | several | - | zupT | -
Manganese Mn2 transport via ABC system periplasm | ATP [cytosol] + H2O [cytosol] + Manganese [periplasm] -> ADP [cytosol] + H+ [cytosol] + Manganese [cytosol] + Phosphate [cytosol] | several | 3.6.3.35 | sitA and sitB and sitC and sitD | -
Nickle (Ni+2) ABC transporter (periplasm) | ATP [cytosol] + H2O [cytosol] + Nickel [cytosol] -> ADP [cytosol] + H+ [cytosol] + Nickel [periplasm] + Phosphate [cytosol] | several | 3.6.3.24 | zntA | -
Nickel (+2) transport in via permease (no H+) | Nickel [periplasm] -> Nickel [cytosol] | several | - | corA | -
Nickle (Ni+2) transport out via proton antiport (periplasm) | H+ [periplasm] + Nickel [cytosol] -> H+ [cytosol] + Nickel [periplasm] | several | - | fieF or zitB | -
Nickel transport via ABC system (uptake, periplasm) | ATP [cytosol] + H2O [cytosol] + Nickel [periplasm] -> ADP [cytosol] + H+ [cytosol] + Nickel [cytosol] + Phosphate [cytosol] | several | 3.6.3.24 | (nikA and nikB and nikC and nikD and nikE) or mgtA | -
Potassium ABC transporter (periplasm) | ATP [cytosol] + H2O [cytosol] + Potassium [periplasm] -> ADP [cytosol] + H+ [cytosol] + Potassium [cytosol] + Phosphate [cytosol] | several | 3.6.3.10, 3.6.3.12 | kdpA and kdpB and kdpC | -
Potassium transport out via proton antiport (periplasm) | H+ [periplasm] + Potassium [cytosol] -> H+ [cytosol] + Potassium [periplasm] | several | - | chaA or mdfA or kefB or kefC | -
Potassium transport in via proton symport (periplasm) | H+ [periplasm] + Potassium [periplasm] -> H+ [cytosol] + Potassium [cytosol] | several | - | (sapD and trkA and trkH) or kch or (sapD and trkA and trkG) or kup | -
Nitrite transport in via proton symport, reversible (periplasm) | H+ [periplasm] + Nitrite [periplasm] <-> H+ [cytosol] + Nitrite [cytosol] | several | - | nirC or narK | -
Nitrate transport in via nitrite antiport (periplasm) | Nitrite [cytosol] + Nitrate [periplasm] -> Nitrite [periplasm] + Nitrate [cytosol] | several | - | narK | -
Zinc (Zn+2) ABC transporter, efflux (periplasm) | ATP [cytosol] + H2O [cytosol] + Zinc [cytosol] -> ADP [cytosol] + H+ [cytosol] + Phosphate [cytosol] + Zinc [periplasm] | several | 3.6.3.5 | zntA | -
Zinc transport in via permease (no H+) | Zinc [periplasm] -> Zinc [cytosol] | several | - | zupT | -
Zinc (Zn+2) transport out via proton antiport (periplasm) | H+ [periplasm] + Zinc [cytosol] -> H+ [cytosol] + Zinc [periplasm] | several | - | fieF or zitB | -
Zinc (Zn+2) transport via ABC system (periplasm) | ATP [cytosol] + H2O [cytosol] + Zinc [periplasm] -> ADP [cytosol] + H+ [cytosol] + Phosphate [cytosol] + Zinc [cytosol] | several | 3.6.3.5 | znuA and znuB and znuC | -

Subsystem: Inorganic Ion Transport and Metabolism